rhamnogalacturonan type I degradation II (bacteria)

Organisms with evidence: Aspergillus aculeatus, Bacillus subtilis subsp. subtilis str. 168
Source: MetaCyc

Steps:
1. a rhamnogalacturonan type I + H2O => [rhamnogalacturonan I oligosaccharide]-α-L-rhamnose + 4-deoxy-4,5-unsaturated α-D-galactopyranosyluronate-[rhamnogalacturonan I oligosaccharide] (EC 4.2.2.23; RXN-12173)
   enzyme: rhamnogalacturonan endolyase [Aspergillus aculeatus], encoded by rhgB (Q00019)
   enzyme: rhamnogalacturonan endolyase [Bacillus subtilis], encoded by yesW (BSU07050); cofactors: Mn2+; located in extracellular space
2. 4-deoxy-4,5-unsaturated α-D-galactopyranosyluronate-[rhamnogalacturonan I oligosaccharide] => 2-O-(4-deoxy-β-L-threo-hex-4-enopyranuronosyl)-α-L-rhamnopyranose + α-D-galacturonate-[rhamnogalacturonan I oligosaccharide] (EC 4.2.2.24; RXN-12268)
   enzyme: rhamnogalacturonan exolyase [Bacillus subtilis], encoded by yesX (BSU07060); cofactors: Mn2+, Ca2+; inhibited by D-galacturonate (competitive)
3. 2-O-(4-deoxy-β-L-threo-hex-4-enopyranuronosyl)-α-L-rhamnopyranose + H2O => 4-deoxy-L-threo-hex-4-enopyranuronate + L-rhamnopyranose (EC 3.2.1.172; RXN-12174)
   enzyme: unsaturated rhamnogalacturonyl hydrolase [Bacillus subtilis], encoded by yesR (BSU07000)

Genes (4): rhgB, yesW, yesX, yesR

Identifier: PWY-6771
Pathway class: Rhamnogalacturonan Type I Degradation
Linked pathways: 5-dehydro-4-deoxy-D-glucuronate -> 4-deoxy-L-threo-hex-4-enopyranuronate degradation
Expected taxonomic range: Bacteria; Fungi
